Reaction: tetramycolyl-hexaarabinoside--tdm2--tdm4--tre---Mtb (MNXM13020) + 2 H2O (WATER) = alpha,alpha-trehalose (MNXM1364185) + trehalose-dimycolate--alpha-mycolate--methoxymycolate-tdm2 (MNXM7832) + trehalose-dimycolate--alpha-mycolate--methoxymycolate-tdm4 (MNXM7833)
Not balanced or not checked.
Compounds:
- tetramycolyl-hexaarabinoside--tdm2--tdm4--tre---Mtb (MNXM13020; seedM:cpd16996)
- H2O (WATER; mnx:WATER), H2O, charge 0, SMILES [H]O[H]
- alpha,alpha-trehalose (MNXM1364185; chebi:16551), C12H22O11, charge 0, SMILES OC[C@H]1O[C@H](O[C@H]2O[C@H](CO)[C@@H](O)[C@H](O)[C@H]2O)[C@H](O)[C@@H](O)[C@@H]1O
- trehalose-dimycolate--alpha-mycolate--methoxymycolate-tdm2 (MNXM7832; seedM:cpd16979)
- trehalose-dimycolate--alpha-mycolate--methoxymycolate-tdm4 (MNXM7833; seedM:cpd16981)

The same reaction in each source database:
- ModelSEED: TRHL + trehalose-dimycolate--alpha-mycolate--methoxymycolate-tdm2 + trehalose-dimycolate--alpha-mycolate--methoxymycolate-tdm4 = 2 H2O + tetramycolyl-hexaarabinoside--tdm2--tdm4--tre---Mtb

Names: tetra-mycolyl-hexaarabinose-synthesis; TMHAS5

Source identifiers: ModelSEED rxn13541
MetaNetX MNXR137582
